Category: Secretory vesicle
Organism: Homo sapiens
Source: UniProt location, location

Members (229):
1. ACRBP, ACRV1, ACTL7A, ACTL9, ACTRT1, ADAM15, AKAP3, AMPH, APOLD1, ARC, ARFGEF3, ASTL, ATP2B1, ATP6AP1, ATP6AP2, ATP6V0A1, ATP6V0C, ATP6V0E2, ATP6V1A, ATP6V1B2, ATP6V1C1, ATP6V1E1, ATP6V1F, ATP8A1, ATP8B3, BCL2L1, BRSK1, BSN, CABS1, CACFD1, CADPS, CALR, CAPN11, CBARP, CCDC136, CCDC62, CD46, CDK16, CEP131, CFAP119, CFAP65, CHGA, CIMIP4, CLK3, CNST, COPS4, COPS5, CPA3, CPE, CT55
2. CTSL, CYB561, DBH, DCST1, DCST2, DEFA4, DEFA5, DEFA6, DGKI, DKKL1, DLD, DMXL2, DNAJC5, DNM1, DNM1L, DOC2A, DYNLT4, EQTN, EXOC3L1, FAM170B, FAM209B, FAM220A, GLIPR1L1, GNAS, GOLGA1, HAP1, HEXB, HYAL3, ICA1, IFT20, IFT74, IL33, IL4I1, IQCF1, IQSEC1, IZUMO1, IZUMO3, KIAA1210, KIF1A, LAMP5, LGI3, LRGUK, LRRK2, LY6K, LYZL4, MCTP1, MFF, MFGE8, MORN2, MORN3
3. MROH2B, MYH9, MYRIP, NLRP5, NPTX1, NPY, NTS, OSBP2, OTOF, OVGP1, PADI6, PATE4, PCSK1, PCSK2, PCSK4, PENK, PKDREJ, PLA2G10, PPFIA3, PRRT2, PRSS37, PTPRN2, PTPRS, RAB11B, RAB2A, RAB2B, RAB3A, RAB6A, RABAC1, RACGAP1, RCBTB2, RND2, RNF112, ROGDI, RPH3A, SCAMP5, SCG3, SCNN1A, SEMA4C, SEPTIN14, SEPTIN4, SEPTIN8, SFTA2, SLC17A5, SLC17A6, SLC17A7, SLC17A8, SLC17A9, SLC18A1, SLC18A2
4. SLC18A3, SLC18B1, SLC30A3, SLC35D3, SLC35F1, SLC35G2, SLC4A8, SLC5A7, SLC6A17, SLC9A8, SLC9B2, SNAPIN, SPACA1, SPACA3, SPACA4, SPACA6, SPACA7, SPACA9, SPACDR, SPAG17, SPAG8, SPATA1, SPATA16, SPESP1, SPINK2, SPRR2A, SPX, SSH2, STS, STX1A, STXBP5, SV2A, SV2B, SV2C, SVOP, SYN1, SYN3, SYNGR1, SYNGR2, SYNGR3, SYNPR, SYP, SYT1, SYT12, SYT2, SYT4, SYT5, SYT6, SYT7, SYT8
5. SYT9, TBC1D21, TCP11, TEKT3, TEX101, TEX22, TH, TMEM163, TMEM210, TMEM225, TMEM230, TMEM95, TMPRSS12, TOR1A, TPRG1L, TRIM36, TRIM9, TSSK1B, TSSK4, VAMP1, VAMP2, VEZT, VGF, VPS13A, VPS13B, WFS1, ZNRF1, ZPBP, ZPBP2